# vfr regulon

Organism: Pseudomonas aeruginosa PAO1
Source: Abasy Atlas

Activated targets (10):
- lasR (PA1430), transcriptional regulator LasR: strong evidence
- exsA (PA1713), transcriptional regulator ExsA: strong evidence
- cpdA (PA4969), cAMP phosphodiesterase: strong evidence
- ptxR (PA2258), transcriptional regulator PtxR: strong evidence
- algR (PA5261), alginate biosynthesis regulatory protein AlgR: strong evidence
- eta (PA1148), exotoxin A: strong evidence
- rhlR (PA3477), transcriptional regulator RhlR: strong evidence
- toxR (PA0707), transcriptional regulator ToxR: strong evidence
- amrZ (PA3385), alginate and motility regulator Z: strong evidence
- vfr (PA0652), cAMP-regulatory protein: strong evidence

Repressed targets (1):
- fleQ (PA1097), transcriptional regulator FleQ: strong evidence

Regulator gene: PA0652, cAMP-regulatory protein
